PDR17 (SGD:S000005208)
Organism: Saccharomyces cerevisiae S288C
Type: Gene Ontology causal activity model

Annotated activities:
- PDR17 acts in phospholipid biosynthetic process [genetic interaction: PMID 9890948]
- PDR17 acts in negative regulation of phosphatidylglycerol biosynthetic process [genetic interaction: PMID 12869188]
- PDR17 acts in response to xenobiotic stimulus [genetic interaction: PMID 9890948]
- PDR17 acts in phospholipid transport [mutant phenotype: PMID 9890948]
- PDR17 acts in Golgi to plasma membrane protein transport [genetic interaction: PMID 10848624]
- PDR17 acts in positive regulation of phosphatidylcholine biosynthetic process [genetic interaction: PMID 12869188]
- PDR17 acts in phosphatidylserine metabolic process [mutant phenotype: PMID 10799527]
- PDR17 has phosphatidylinositol transfer activity [genetic interaction: PMID 9890948]
- PDR17 has sterol binding; part of sterol biosynthetic process [direct assay: PMID 36482167]
Other statements:
- PDR17 (located in cell periphery) [direct assay: PMID 12869188]
- PDR17 (located in cytoplasm) [high throughput direct assay: PMID 14562095]
- PDR17 (located in cytosol) [direct assay: PMID 12869188]
- PDR17 (located in endosome) [direct assay: PMID 20016005]